# Casimersen (USAN/INN)
KEGG drug D11988
Also called: Amondys 45 (TN)

## Properties
  Formula: C268H424N124O95P22
  Exact mass: 7580.6386
  Mol weight: 7584.44
  Type: Nucleotide Antisense oligonucleotide
  Sequence: RNA, [P-deoxy-P-(dimethylamino) ](2′,3′-dideoxy-2′,3′-imino-2′,3′-seco) (2′a→5′) (C-A-A-m5U-G-C-C-A-m5U-C-C-m5U-G-G-A-G-m5U-m5U-C-C-m5U-G) , 5′-[P-[4-[[2-[2-(2-hydroxyethoxy) ethoxy]ethoxy]carbonyl]-1-piperazinyl]-N,N-dimethylphosphonamidate]

## Efficacy
  Translation inhibitor

## Diseases
  Duchenne muscular dystrophy (DMD variant amenable to exon 45 skipping)

## Targets
  DMD* [HSA_VAR:1756v1] (pre-mRNA exon45)

## Pathways of the targets
  Cytoskeleton in muscle cells (hsa04820)

## Networks
  Cytoskeleton in muscle cells (nt06539)

## Classification
  Anatomical Therapeutic Chemical (ATC) classification > M MUSCULO-SKELETAL SYSTEM > M09 OTHER DRUGS FOR DISORDERS OF THE MUSCULO-SKELETAL SYSTEM > M09A OTHER DRUGS FOR DISORDERS OF THE MUSCULO-SKELETAL SYSTEM > M09AX Other drugs for disorders of the musculo-skeletal system > M09AX13 Casimersen
  USP drug classification > Genetic, Enzyme, or Protein Disorder: Replacement, Modifiers, Treatment > Casimersen
  Target-based classification of drugs > Not elsewhere classified > Cellular process > Cytoskeleton > DMD* [HSA_VAR:1756v1]
  New drug approvals in the USA [br08319.html] > New molecular entities and new therapeutic biological products
  New drug approvals in the USA, Europe and Japan [br08328.html] > Approval dates by FDA, EMA and PMDA
  Pharmacogenomic biomarkers [br08341.html] > Germline mutations in genetic disorder treatments

## Comment
  Treatment of Duchenne muscular dystrophy
  ATC code: M09AX13
  Product: D11988<US>

## Cross-references
  CAS: 1422958-19-7
  PubChem: 497620401
